ethylene dimethanesulfonate
Rattus norvegicus, Comparative Toxicogenomics Database, MeSH C002994

Ethylene dimethanesulfonate results in increased expression of protein:
- Ccnd2 (PMID 15659706)
- Inha (PMID 2544411)
- Lhb (PMID 24753613)

Ethylene dimethanesulfonate results in increased expression of mRNA:
- Ccnd2 (PMID 15659706)

Ethylene dimethanesulfonate results in increased secretion of protein:
- Inha (PMID 2612737)

Ethylene dimethanesulfonate results in decreased expression of mRNA:
- Pias2 (PMID 12799075)

Ethylene dimethanesulfonate affects the expression of protein:
- Rb1 (PMID 15659706)

Interactions in context:
- [triphenyltin co-treated with ethylene dimethanesulfonate] affects the phosphorylation of AKT1 protein (PMID 30772500)
- [triphenyltin co-treated with ethylene dimethanesulfonate] affects the phosphorylation of AKT2 protein (PMID 30772500)
- [triphenyltin co-treated with ethylene dimethanesulfonate] affects the expression of AMH mRNA (PMID 30772500)
- [triphenyltin co-treated with ethylene dimethanesulfonate] affects the expression of AMH protein (PMID 30772500)
- [Diethylhexyl Phthalate co-treated with ethylene dimethanesulfonate] results in decreased expression of CYP11A1 mRNA (PMID 23064086)
- [triphenyltin co-treated with ethylene dimethanesulfonate] affects the expression of CYP11A1 mRNA (PMID 30772500)
- [triphenyltin co-treated with ethylene dimethanesulfonate] affects the expression of CYP11A1 protein (PMID 30772500)
- [triphenyltin co-treated with ethylene dimethanesulfonate] affects the expression of CYP17A1 mRNA (PMID 30772500)
- [triphenyltin co-treated with ethylene dimethanesulfonate] affects the expression of DHH mRNA (PMID 30772500)
- [triphenyltin co-treated with ethylene dimethanesulfonate] affects the expression of DHH protein (PMID 30772500)
- [triphenyltin co-treated with ethylene dimethanesulfonate] affects the expression of FSHR mRNA (PMID 30772500)
- [triphenyltin co-treated with ethylene dimethanesulfonate] affects the expression of FSHR protein (PMID 30772500)
- [triphenyltin co-treated with ethylene dimethanesulfonate] affects the expression of HSD11B1 mRNA (PMID 30772500)
- [triphenyltin co-treated with ethylene dimethanesulfonate] affects the expression of HSD11B1 protein (PMID 30772500)
- [triphenyltin co-treated with ethylene dimethanesulfonate] affects the expression of HSD17B3 mRNA (PMID 30772500)
- [triphenyltin co-treated with ethylene dimethanesulfonate] affects the expression of HSD17B3 protein (PMID 30772500)
- [Diethylhexyl Phthalate co-treated with ethylene dimethanesulfonate] results in decreased expression of HSD3B1 mRNA (PMID 23064086)
- [triphenyltin co-treated with ethylene dimethanesulfonate] affects the expression of HSD3B1 mRNA (PMID 30772500)
- [triphenyltin co-treated with ethylene dimethanesulfonate] affects the expression of HSD3B1 protein (PMID 30772500)
- [Diethylhexyl Phthalate co-treated with ethylene dimethanesulfonate] results in decreased expression of INSL3 mRNA (PMID 23064086)
- [triphenyltin co-treated with ethylene dimethanesulfonate] affects the expression of LHB protein (PMID 30772500)
- [Diethylhexyl Phthalate co-treated with ethylene dimethanesulfonate] results in decreased expression of LHCGR mRNA (PMID 23064086)
- [triphenyltin co-treated with ethylene dimethanesulfonate] affects the expression of LHCGR mRNA (PMID 30772500)
- [triphenyltin co-treated with ethylene dimethanesulfonate] affects the expression of LHCGR protein (PMID 30772500)
- [triphenyltin co-treated with ethylene dimethanesulfonate] affects the phosphorylation of MAPK1 protein (PMID 30772500)
- [triphenyltin co-treated with ethylene dimethanesulfonate] affects the phosphorylation of MAPK3 protein (PMID 30772500)
- [ethylene dimethanesulfonate co-treated with Testosterone] results in increased expression of PIAS2 mRNA (PMID 12799075)
- [triphenyltin co-treated with ethylene dimethanesulfonate] affects the expression of SCARB1 mRNA (PMID 30772500)
- [triphenyltin co-treated with ethylene dimethanesulfonate] affects the expression of SCARB1 protein (PMID 30772500)

Effects on cell and tissue processes:
- ethylene dimethanesulfonate results in increased apoptotic DNA fragmentation, in Seminiferous Tubules, Leydig Cells (PMID 7628362)
- ethylene dimethanesulfonate results in increased apoptotic DNA fragmentation, in Seminiferous Tubules, Spermatozoa (PMID 7628362)
- ethylene dimethanesulfonate results in increased apoptotic process, in Seminiferous Tubules (PMID 7628362)
- Testosterone inhibits the reaction [ethylene dimethanesulfonate results in increased apoptotic process], in Seminiferous Tubules (PMID 7628362)
- Buthionine Sulfoximine inhibits the reaction [ethylene dimethanesulfonate results in increased cell death], in Leydig Cells, Cells, Cultured (PMID 8171431)
- ethylene dimethanesulfonate results in increased cell death, in Leydig Cells, Cells, Cultured (PMID 8171431)
- ethylene dimethanesulfonate results in increased cell death, in Testis, Leydig Cells (PMID 2544411, 2612737, 30391266)
- ethylene dimethanesulfonate results in increased cell death, in Seminiferous Tubules, Leydig Cells (PMID 33774092)
- ethylene dimethanesulfonate results in increased cell death, in Leydig Cells (PMID 24753613)
- [ethylene dimethanesulfonate results in increased cell death] which results in decreased abundance of Testosterone, in Testis, Leydig Cells (PMID 2544411, 8060308)
- [ethylene dimethanesulfonate results in increased cell death] which results in decreased expression of LHB protein, in Leydig Cells (PMID 24753613)
- [ethylene dimethanesulfonate results in increased cell death] which results in increased Leydig cell differentiation, in Seminiferous Tubules, Leydig Cells (PMID 33774092)
- S-ethyl glutathione inhibits the reaction [Buthionine Sulfoximine inhibits the reaction [ethylene dimethanesulfonate results in increased cell death]], in Leydig Cells, Cells, Cultured (PMID 8171431)
- [Testosterone co-treated with Estradiol co-treated with ethylene dimethanesulfonate] results in increased cell death, in Seminiferous Tubules, Epithelial Cells (PMID 2170315)
- [triphenyltin co-treated with ethylene dimethanesulfonate] affects DNA biosynthetic process, in Testis, Leydig Cells (PMID 30772500)
- ethylene dimethanesulfonate results in increased histone H3-K27 trimethylation, in Testis (PMID 33774092)
- ethylene dimethanesulfonate results in increased Leydig cell differentiation, in Seminiferous Tubules, Stem Cells (PMID 33774092)
- perfluorododecanoic acid inhibits the reaction [ethylene dimethanesulfonate results in increased Leydig cell differentiation], in Seminiferous Tubules, Stem Cells (PMID 33774092)
- [triphenyltin co-treated with ethylene dimethanesulfonate] affects maintenance of cell number, in Testis, Leydig Cells (PMID 30772500)
- ethylene dimethanesulfonate results in increased positive regulation of cell death, in Leydig Cells (PMID 29524480, 31128353, 34736952)
- ethylene dimethanesulfonate results in decreased spermatogenesis, in Testis (PMID 2170315)
- ethylene dimethanesulfonate results in increased spermatogenesis, in Epididymis (PMID 33774092)
- perfluorododecanoic acid inhibits the reaction [ethylene dimethanesulfonate results in increased spermatogenesis], in Epididymis (PMID 33774092)
- [Testosterone co-treated with Estradiol] promotes the reaction [ethylene dimethanesulfonate results in decreased spermatogenesis], in Testis (PMID 2170315)
- Testosterone inhibits the reaction [ethylene dimethanesulfonate results in decreased spermatogenesis], in Testis (PMID 2170315)
- [triphenyltin co-treated with ethylene dimethanesulfonate] affects spermatogenesis, in Testis (PMID 30772500)
- ethylene dimethanesulfonate affects testosterone biosynthetic process, in Plasma (PMID 24753613)
- [ethylene dimethanesulfonate affects testosterone biosynthetic process] which results in decreased abundance of Testosterone, in Plasma (PMID 24753613)
- ethylene dimethanesulfonate results in increased testosterone secretion, in Serum (PMID 30772500)
- triphenyltin inhibits the reaction [ethylene dimethanesulfonate results in increased testosterone secretion], in Serum (PMID 30772500)
